Organism: Acetobacter pasteurianus IFO 3283-01
Source: RegPrecise 3
Regulator type: Transcription factor
Regulation mode: repressor
Size: 2 genes in 1 operons
Method: comparative genomics reconstruction; positions are relative to the first gene's start codon

Regulated operons:
- nadA-nadC. Site: ATATACTCAAATTGAGCATAT at -42 (score 6.4). Genes: nadA (APA01_20500): Quinolinate synthetase (EC 4.1.99.-); nadC (APA01_20490): Quinolinate phosphoribosyltransferase [decarboxylating] (EC 2.4.2.19).

Regulon: NadQ regulon
Biological process: NAD biosynthesis
Regulator family: NadQ
Regulator locus tag: APA01_20510
Regulog: NadQ - Rhodospirillales
